Pathway figure: ISR signaling pathway and known ISR kinase inhibitors
Paper: Triazolo[4,5-d]pyrimidines as Validated General Control Nonderepressible 2 (GCN2) Protein Kinase Inhibitors Reduce Growth of Leukemia Cells. Lea Lough, et al. Comput Struct Biotechnol J. 2018;16:350-360. PMC6197744, F1
